Type: protein
Organism: Homo sapiens

Curated causal relations that act on it:
D-threo-isocitrate(3-) (small molecule) up-regulates the activity of [this protein] by chemical activation.
  Evidence (PMID 32943735; Homo sapiens): Wild-type [this protein] and IDH2 catalyze the reaction by converting isocitrate and NADP+ into α-KG and CO2 with the concomitant generation of NADPH in the cytosol and mitochondrial matrix

FLT3 (Receptor-type tyrosine-protein kinase FLT3) up-regulates the activity of [this protein] by phosphorylation at Tyr391 (PNVQRSDyLNTFEFM), Tyr42 (VELDLHSyDLGIENR).
  Evidence (PMID 34289383; in vitro): Moreover, in an in vitro kinase assay, purified recombinant FLT3 (rFLT3) phosphorylated recombinant IDH2 R140Q mutant but did not alter its catalytic activity (Figure 1C), whereas rFLT3 phosphorylated mIDH1 protein and enhanced its catalytic activity

FOXO (protein family: FOXO6, FOXO3, FOXO4, FOXO1) increases the expression of [this protein] by transcriptional regulation.
  Evidence (PMID 25648147; Homo sapiens): We identify FOXOs as transcriptional activators of [this protein]. FOXOs promote [this protein] expression and thereby maintain the cytosolic levels of α-ketoglutarate and NADPH.

FOXO1 (Forkhead box protein O1) increases the expression of [this protein] by transcriptional regulation.
  Evidence (PMID 25648147; Homo sapiens): We identify FOXOs as transcriptional activators of [this protein]. FOXOs promote [this protein] expression and thereby maintain the cytosolic levels of α-ketoglutarate and NADPH.

FOXO3 (Forkhead box protein O3) increases the expression of [this protein] by transcriptional regulation.
  Evidence (PMID 25648147; Homo sapiens): We identify FOXOs as transcriptional activators of [this protein]. FOXOs promote [this protein] expression and thereby maintain the cytosolic levels of α-ketoglutarate and NADPH.

FOXO4 (Forkhead box protein O4) increases the expression of [this protein] by transcriptional regulation.
  Evidence (PMID 25648147; Homo sapiens): We identify FOXOs as transcriptional activators of [this protein]. FOXOs promote [this protein] expression and thereby maintain the cytosolic levels of α-ketoglutarate and NADPH.

FOXO6 (Forkhead box protein O6) increases the expression of [this protein] by transcriptional regulation.
  Evidence (PMID 25648147; Homo sapiens): We identify FOXOs as transcriptional activators of [this protein]. FOXOs promote [this protein] expression and thereby maintain the cytosolic levels of α-ketoglutarate and NADPH.

SREBF1 (Sterol regulatory element-binding protein 1) increases the expression of [this protein] by transcriptional regulation.
  Evidence (PMID 12923220; Homo sapiens): [this protein] gene transcription is sterol regulated and activated by SREBP-1a and SREBP-2 in human hepatoma HepG2 cells evidence that [this protein] may regulate lipogenesis in hepatic cells

SREBF2 (Sterol regulatory element-binding protein 2) increases the expression of [this protein] by transcriptional regulation.
  Evidence (PMID 12923220; Homo sapiens): [this protein] gene transcription is sterol regulated and activated by SREBP-1a and SREBP-2 in human hepatoma HepG2 cells evidence that [this protein] may regulate lipogenesis in hepatic cells

CyclinA2/CDK2 (complex: CCNA2, CDK2) destabilizes [this protein] by phosphorylation at Thr157 (GKVEITYtPSDGTQK).
  Evidence (PMID 34929314): During the cell cycle S phase, Cyclin A-CDK2 phosphorylates [this protein] on its Threonine 157 residue (Threonine 197 in IDH2) to facilitate its recognition and ubiquitination by Skp2 E3 ubiquitin, followed by degradation through 26S proteasome

SCF-SKP2 (complex: SKP1, SKP2, CUL1) destabilizes [this protein] by ubiquitination; target modified by phosphorylation:Thr157.
  Evidence (PMID 34929314): During the cell cycle S phase, Cyclin A-CDK2 phosphorylates [this protein] on its Threonine 157 residue (Threonine 197 in IDH2) to facilitate its recognition and ubiquitination by Skp2 E3 ubiquitin, followed by degradation through 26S proteasome

SKP2 (S-phase kinase-associated protein 2) destabilizes [this protein] by ubiquitination; target modified by phosphorylation:Thr157.
  Evidence (PMID 34929314): During the cell cycle S phase, Cyclin A-CDK2 phosphorylates [this protein] on its Threonine 157 residue (Threonine 197 in IDH2) to facilitate its recognition and ubiquitination by Skp2 E3 ubiquitin, followed by degradation through 26S proteasome

Regulated entity: IDH1
Identifier: O75874
Protein name: Isocitrate dehydrogenase [NADP] cytoplasmic